Relations of Homo sapiens LINC00303 in Comparative Toxicogenomics Database, through Pathway Commons

LINC00303 is affected by aflatoxin B1 [PMID 27153756]; benzo[a]pyrene [PMID 27901495].